Relations of Homo sapiens OR2L13 in Comparative Toxicogenomics Database, through Pathway Commons

OR2L13 is affected by 2-palmitoylglycerol [PMID 37199045]; 4,4'-sulfonyldiphenol [PMID 31601247]; aflatoxin B1 [PMID 27153756]; benzo[a]pyrene [PMID 27901495]; bisphenol A [PMID 31601247]; bisphenol F [PMID 31601247]; crocidolite asbestos [PMID 17331233]; fulvestrant [PMID 31601247]; valproic acid [PMID 29154799].